LRCH4 (Homo sapiens): relations recorded in Comparative Toxicogenomics Database
Pathway Commons computed the links between genes from records about chemicals. Many just mean that two genes share a chemical or a treatment in the cited papers.

LRCH4 controls expression of CXCL8 [PMID 30523158].
LRCH4 has its expression controlled by TP53 [PMID 19946333].
LRCH4 is affected by 2-methylcholine [PMID 21179406]; 5-aza-2'-deoxycytidine [PMID 19194470]; Arsenic [PMID 25304211]; FR900359 [PMID 37730182]; N(alpha)-methyl-L-tryptophan [PMID 31054353]; aristolochic acid A [PMID 33212167]; atrazine [PMID 22378314]; caffeine [PMID 35688186]; carmustine [PMID 15980968]; coumarin [PMID 35688186]; ozone [PMID 35430440]; paracetamol [PMID 29067470, 33387578]; urethane [PMID 28818685].